MNXR165316: sucrose 3-lauroyl-4-isovaleroyl-3'-isobutyryltransferase

Reaction: 2-methylpropanoyl-CoA + 3-dodecanoyl-4-(3-methylbutanoyl)sucrose = 3-dodecanoyl-3'-isobutanoyl-4-(3-methylbutanoyl)sucrose + CoA
Mass and charge balanced.
EC numbers: 2.3.1

The same reaction in each source database:
- MetaCyc RXN18C3-49 (sucrose 3-lauroyl-4-isovaleroyl-3'-isobutyryltransferase): 3-dodecanoyl-4-(3-methylbutanoyl)sucrose + isobutanoyl-CoA => 3-dodecanoyl-3'-isobutanoyl-4-(3-methylbutanoyl)sucrose + coenzyme A
